Pathway: phosphatidylethanolamine biosynthesis
Organism: Mycobacterium tuberculosis (strain ATCC 25177 / H37Ra)

Class: Phospholipid metabolism

Sub-pathway: phosphatidylethanolamine from CDP-diacylglycerol
Step 2 of 2: Phosphatidylserine decarboxylase proenzyme, gene psd (MRA_0442), UniProt A5TZG3, EC 4.1.1.65
  a 1,2-diacyl-sn-glycero-3-phospho-L-serine + H(+) = a 1,2-diacyl-sn-glycero-3-phosphoethanolamine + CO2 [RHEA:20828]
  Cofactors: pyruvate
  Location: Cell membrane; Peripheral membrane protein
  Evidence for the pathway: by sequence model
